NPTX1 (Homo sapiens): relations recorded in Comparative Toxicogenomics Database
Pathway Commons computed the links between genes from records about chemicals. Many just mean that two genes share a chemical or a treatment in the cited papers.

NPTX1 has its expression controlled by AHR [PMID 25445724]; NOG [PMID 27188386].
NPTX1 has its state changed by CXCL8 [PMID 25435355, 28238931]; HSPA1A [PMID 25435355, 31730894].
NPTX1 is affected by 17beta-estradiol [PMID 31614463, 32622090]; 2,2',5,5'-tetrachlorobiphenyl [PMID 36804509]; 2,3,7,8-tetrachlorodibenzodioxine [PMID 16214954, 18796159, 22262711, 25445724, 26290441]; 3,3',4,4',5-pentachlorobiphenyl [PMID 22262711]; 3,3',5,5'-tetrabromobisphenol A [PMID 33476716]; 5-aza-2'-deoxycytidine [PMID 23300844]; Aflatoxin B2 alpha [PMID 30157460]; BKM120 [PMID 36139627]; N(alpha)-methyl-L-tryptophan [PMID 31054353]; S-(1,2-dichlorovinyl)-L-cysteine [PMID 35811015]; aldehyde [PMID 25014914]; all-trans-retinoic acid [PMID 23724009]; antimycin A [PMID 33512557]; aristolochic acid A [PMID 33212167]; benzo[a]pyrene [PMID 22178795, 25435355, 27901495]; benzo[a]pyrene diol epoxide I [PMID 20382639]; bis(2-ethylhexyl) phthalate [PMID 31163220]; bisphenol A [PMID 25181051, 27685785, 29275510, 30951980, 33476716]; boron nitride [PMID 30644070]; bortezomib [PMID 20977926]; butan-1-ol [PMID 29432896]; butanal [PMID 26079696]; cisplatin [PMID 23300844, 27392435]; copper(II) sulfate [PMID 19549813]; cyclosporin A [PMID 22147139].
NPTX1 is affected by deguelin [PMID 33512557]; dioxygen [PMID 24236059, 26516004]; dorsomorphin [PMID 27188386]; doxorubicin [PMID 29803840]; entinostat [PMID 26272509, 27188386]; ethanol [PMID 29432896]; hydrogen peroxide [PMID 32949572]; iron dichloride [PMID 35984750]; isobutanol [PMID 29432896]; ivermectin [PMID 32959892]; lead(0) [PMID 28903495]; lipopolysaccharide [PMID 35811015]; mercury dibromide [PMID 27188386]; methylisothiazolinone [PMID 31629900]; p-chloromercuribenzoic acid [PMID 26272509, 27188386]; pentanal [PMID 26079696]; phenylmercury acetate [PMID 26272509, 27188386]; picoxystrobin [PMID 33512557]; polychlorobiphenyl [PMID 21334430]; propanal [PMID 26079696]; silicon dioxide [PMID 23806026]; sotorasib [PMID 36139627]; succimer [PMID 26378955]; sulforaphane [PMID 30529165, 31838189]; trametinib [PMID 36139627].
NPTX1 is affected by triclosan [PMID 30510588]; valproic acid [PMID 23179753, 25979313, 28001369, 29154799].